wrm-1, Protein WRM-1 (Caenorhabditis elegans)

Lipid-related gene in the LIPID MAPS Proteome Database (LMP008170). Gene ID 175802. UniProt Q10953.

Synonyms: CELE_B0336.1
Disruption Phenotype: Worms exhibit premature cell cleavage during embryogenesis, symmetrical cell division during gonadogenesis and undifferentiated intestines. Embryos show a defect in centrosome positioning that delays ABar spindle alignment and appear to lack endoderm.
Function: Antagonistic role in the Wnt signaling pathway that operates in embryogenesis. When located at the cortex it has been shown to inhibit Wnt signaling during asymmetric cell division but when relocated to the nucleus it shows positive regulation. Has a role in blastomere signaling during endoderm specification. Activates lit-1-dependent kinase activity. Wrm-1/lit-1 complex promotes phosphorylation, down-regulation and subcellular relocation of pop-1. Can substitute for bar-1 indicating functional redundancy. Appears to have a role in centrosome positioning and can activation transcription in yeast. {ECO:0000269 PubMed:10380924, ECO:0000269 PubMed:11560894, ECO:0000269 PubMed:11807036, ECO:0000269 PubMed:15066285, ECO:0000269 PubMed:15572126, ECO:0000269 PubMed:16077003, ECO:0000269 PubMed:16890160, ECO:0000269 PubMed:17276345, ECO:0000269 PubMed:9288750}.
Similarity: Contains 1 ARM repeat.
Subcellular Location: Cytoplasm, cell cortex . Nucleus {ECO:0000269 PubMed:16077003, ECO:0000269 PubMed:17276345}. Note=Located in the anterior cell cortex before and during asymmetric cell division. After division, located preferentially in the nucleus of the posterior daughter cell.
Subunit: Interacts (independently of ARM repeat) with nhr-25. Interacts (via N-terminus) with lit-1; activates lit-1 kinase activity and the wrm-1/lit-1 dimer phosphorylates pop-1 which promotes pop-1 interaction with par-5 and translocation of pop-1 from the nucleus to the cytoplasm. {ECO:0000269 PubMed:10380924, ECO:0000269 PubMed:11560894, ECO:0000269 PubMed:16890160}.
Tissue Specificity: Expressed in the developing cells of the embryo including hypodermal cells, neuroblasts, and mesodermal cells.
GO function: nuclear hormone receptor binding (IPI); protein kinase binding (IPI); transcription coactivator activity (IDA); transcription factor binding (IPI)
GO process: asymmetric protein localization involved in cell fate determination (IMP); embryo development ending in birth or egg hatching (IMP); embryonic body morphogenesis (IMP); endodermal cell fate specification (IMP); endoderm development (IMP); negative regulation of sequence-specific DNA binding transcription factor activity (IDA); polarity specification of proximal/distal axis (IMP); positive regulation of protein kinase activity (IDA); positive regulation of protein phosphorylation (IDA); positive regulation of transcription from RNA polymerase II promoter (IDA); protein phosphorylation (IDA); regulation of embryonic development (IMP); regulation of protein localization (IDA); transcription, DNA-templated (IEA); Wnt signaling pathway (IMP)
GO component: cell cortex (IDA); cytoplasm (IDA); nucleus (IDA)
Domains: Armadillo-like helical; Armadillo-type fold